Signaling by EGFRvIII in Cancer (SBML model, repository LucaSforza/apricopt-sbml2sim) (part 1 of 2)

Organism: Homo sapiens
Publication: PMID 11087732
Annotated as: Reactome R-HSA-5637812

EGFRvIII (EGFR V30_R297delinsG) is the most prevalent EGFR variant in glioblastoma, but it is also found in other cancer types. In-frame deletion of the ligand binding domain in EGFRvIII is frequently accompanied with genomic amplification, resulting in over-expression of EGFRvIII. EGFRvIII dimerizes and autophosphorylates spontaneously and is therefore constitutively active (Fernandes et al. 2001)

Compartments: plasma membrane (size 5.23599e-22) GO:0005886; cytosol (size 1.408e-12) GO:0005829; extracellular region GO:0005576

Species
- p-4Y-PLCG1 [plasma membrane]: symbol species_167679; initial 0; UniProt P19174 PLCG1; Reactome R-HSA-167679; Reactome R-MMU-167679; Reactome R-RNO-167679; Reactome R-CFA-167679; Reactome R-BTA-167679; Reactome R-SSC-167679; Reactome R-DRE-167679. Derived from a Reactome EntityWithAccessionedSequence. This is a protein
- EGFRvIII mutant:HSP90:CDC37 [plasma membrane]: symbol species_1248004; Reactome R-HSA-1248004; UniProt Q16543 CDC37; UniProt P07900 HSP90AA1; UniProt P00533 EGFR. Derived from a Reactome Complex. Here is Reactomes nested structure for this complex: (2xQ16543, 2xP07900, P00533). Reactome uses a nested structure for complexes, which cannot be fully represented in SBML Level 3 Version 1 core
- CDC37 [cytosol]: symbol species_1225828; Reactome R-HSA-1225828; UniProt Q16543 CDC37; Reactome R-MMU-1225828; Reactome R-RNO-1225828; Reactome R-CFA-1225828; Reactome R-BTA-1225828; Reactome R-SSC-1225828; Reactome R-DRE-1225828. Derived from a Reactome Complex. Here is Reactomes nested structure for this complex: (2xQ16543). Reactome uses a nested structure for complexes, which cannot be fully represented in SBML Level 3 Version 1 core
- p-5Y-EGFRvIII:GRB2:SOS1 [plasma membrane]: symbol species_5637697; initial 0; Reactome R-HSA-5637697; UniProt Q07889 SOS1; UniProt Q16543 CDC37; UniProt P62993 GRB2; UniProt P07900 HSP90AA1; UniProt P00533 EGFR. Derived from a Reactome Complex. Here is Reactomes nested structure for this complex: (Q07889, 4xQ16543, P62993, 4xP07900, 2xP00533). Reactome uses a nested structure for complexes, which cannot be fully represented in SBML Level 3 Version 1 core
- HSP90 [cytosol]: symbol species_1221657; Reactome R-HSA-1221657; UniProt P07900 HSP90AA1; Reactome R-MMU-1221657; Reactome R-RNO-1221657; Reactome R-CFA-1221657; Reactome R-BTA-1221657; Reactome R-SSC-1221657; Reactome R-DRE-1221657. Derived from a Reactome Complex. Here is Reactomes nested structure for this complex: (2xP07900). Reactome uses a nested structure for complexes, which cannot be fully represented in SBML Level 3 Version 1 core
- p21 RAS:GDP [plasma membrane]: symbol species_109796; Reactome R-HSA-109796; UniProt P01112 HRAS; UniProt P01116 KRAS; CHEBI:58189; UniProt P01111 NRAS; Reactome R-MMU-109796; Reactome R-RNO-109796; Reactome R-CFA-109796. Derived from a Reactome Complex. Here is Reactomes nested structure for this complex: (P01112, P01116, 58189, P01116, P01111). Reactome uses a nested structure for complexes, which cannot be fully represented in SBML Level 3 Version 1 core
- PI(4,5)P2 [plasma membrane]: symbol species_179856; CHEBI:58456; Reactome R-ALL-179856. Derived from a Reactome SimpleEntity. This is a small compound
- GTP [cytosol]: symbol species_29438; CHEBI:37565; Reactome R-ALL-29438. Derived from a Reactome SimpleEntity. This is a small compound
- p-5Y-EGFRvIII:PLCG1 [plasma membrane]: symbol species_5637698; Reactome R-HSA-5637698; UniProt P19174 PLCG1; UniProt Q16543 CDC37; UniProt P07900 HSP90AA1; UniProt P00533 EGFR. Derived from a Reactome Complex. Here is Reactomes nested structure for this complex: (P19174, 4xQ16543, 4xP07900, 2xP00533). Reactome uses a nested structure for complexes, which cannot be fully represented in SBML Level 3 Version 1 core
- EGFRvIII mutant dimer [plasma membrane]: symbol species_1248010; Reactome R-HSA-1248010; UniProt Q16543 CDC37; UniProt P07900 HSP90AA1; UniProt P00533 EGFR. Derived from a Reactome Complex. Here is Reactomes nested structure for this complex: (4xQ16543, 4xP07900, 2xP00533). Reactome uses a nested structure for complexes, which cannot be fully represented in SBML Level 3 Version 1 core
- GRB2:GAB1 [cytosol]: symbol species_179849; Reactome R-HSA-179849; UniProt P62993 GRB2; UniProt Q13480 GAB1; Reactome R-MMU-179849; Reactome R-RNO-179849; Reactome R-CFA-179849; Reactome R-BTA-179849; Reactome R-SSC-179849. Derived from a Reactome Complex. Here is Reactomes nested structure for this complex: (P62993, Q13480). Reactome uses a nested structure for complexes, which cannot be fully represented in SBML Level 3 Version 1 core
- PIK3CA:PIK3R1 [cytosol]: symbol species_1806218; Reactome R-HSA-1806218; UniProt P27986 PIK3R1; UniProt P42336 PIK3CA; Reactome R-MMU-1806218; Reactome R-RNO-1806218; Reactome R-CFA-1806218; Reactome R-BTA-1806218; Reactome R-SSC-1806218. Derived from a Reactome Complex. Here is Reactomes nested structure for this complex: (P27986, P42336). Reactome uses a nested structure for complexes, which cannot be fully represented in SBML Level 3 Version 1 core
- EGF [extracellular region]: symbol species_179863; UniProt P01133 EGF; Reactome R-HSA-179863; Reactome R-MMU-179863; Reactome R-RNO-179863; Reactome R-CFA-179863; Reactome R-SSC-179863; Reactome R-XTR-179863; Reactome R-GGA-179863. Derived from a Reactome EntityWithAccessionedSequence. This is a protein
- p-5Y-EGFRvIII:p-Y771,Y783,Y1254-PLCG1 [plasma membrane]: symbol species_5637706; Reactome R-HSA-5637706; UniProt P19174 PLCG1; UniProt Q16543 CDC37; UniProt P07900 HSP90AA1; UniProt P00533 EGFR. Derived from a Reactome Complex. Here is Reactomes nested structure for this complex: (P19174, 4xQ16543, 4xP07900, 2xP00533). Reactome uses a nested structure for complexes, which cannot be fully represented in SBML Level 3 Version 1 core
- ADP [cytosol]: symbol species_29370; initial 0; CHEBI:456216; Reactome R-ALL-29370. Derived from a Reactome SimpleEntity. This is a small compound
- EGFRvIII [plasma membrane]: symbol species_1214162; UniProt P00533 EGFR; Reactome R-HSA-1214162. Derived from a Reactome EntityWithAccessionedSequence. This is a protein EGFR V30_R297delinsG mutant of EGFR, commonly known as EGFRvIII, is found in ~25% high-grade glioblastomas and can also be found in squamous cell carcinoma of the lung. EGFRvIII lacks the ligand biding domain and is constitutively active.
- p21 RAS:GTP [plasma membrane]: symbol species_109783; initial 0; Reactome R-HSA-109783; UniProt P01112 HRAS; UniProt P01116 KRAS; CHEBI:37565; UniProt P01111 NRAS; Reactome R-MMU-109783; Reactome R-RNO-109783; Reactome R-CFA-109783. Derived from a Reactome Complex. Here is Reactomes nested structure for this complex: (P01112, P01116, 37565, P01116, P01111). Reactome uses a nested structure for complexes, which cannot be fully represented in SBML Level 3 Version 1 core
- GRB2-1:SOS1 [cytosol]: symbol species_109797; Reactome R-HSA-109797; UniProt Q07889 SOS1; UniProt P62993 GRB2; Reactome R-MMU-109797; Reactome R-RNO-109797; Reactome R-CFA-109797; Reactome R-BTA-109797; Reactome R-SSC-109797. Derived from a Reactome Complex. Here is Reactomes nested structure for this complex: (Q07889, P62993). Reactome uses a nested structure for complexes, which cannot be fully represented in SBML Level 3 Version 1 core
- GDP [cytosol]: symbol species_29420; initial 0; CHEBI:58189; Reactome R-ALL-29420. Derived from a Reactome SimpleEntity. This is a small compound
- p-5Y-EGFRvIII:SHC1 [plasma membrane]: symbol species_5637701; Reactome R-HSA-5637701; UniProt Q16543 CDC37; UniProt P07900 HSP90AA1; UniProt P00533 EGFR; UniProt P29353 SHC1. Derived from a Reactome Complex. Here is Reactomes nested structure for this complex: (4xQ16543, 4xP07900, 2xP00533, P29353). Reactome uses a nested structure for complexes, which cannot be fully represented in SBML Level 3 Version 1 core
- PI(3,4,5)P3 [plasma membrane]: symbol species_179838; initial 0; CHEBI:57836; Reactome R-ALL-179838. Derived from a Reactome SimpleEntity. This is a small compound
- p-5Y-EGFRvIII:GRB2:GAB1:PI3K [plasma membrane]: symbol species_5637693; initial 0; Reactome R-HSA-5637693; UniProt P62993 GRB2; UniProt Q16543 CDC37; UniProt P07900 HSP90AA1; UniProt P27986 PIK3R1; UniProt Q13480 GAB1; UniProt P00533 EGFR; UniProt P42336 PIK3CA. Derived from a Reactome Complex. Here is Reactomes nested structure for this complex: (P62993, 4xQ16543, 4xP07900, P27986, Q13480, 2xP00533, P42336). Reactome uses a nested structure for complexes, which cannot be fully represented in SBML Level 3 Version 1 core
- SHC1 [cytosol]: symbol species_74680; UniProt P29353 SHC1; Reactome R-HSA-74680; Reactome R-MMU-74680; Reactome R-RNO-74680; Reactome R-CFA-74680; Reactome R-BTA-74680; Reactome R-SSC-74680; Reactome R-DRE-74680. Derived from a Reactome EntityWithAccessionedSequence. This is a protein
- PLCG1 [plasma membrane]: symbol species_167682; UniProt P19174 PLCG1; Reactome R-HSA-167682; Reactome R-MMU-167682; Reactome R-RNO-167682; Reactome R-CFA-167682; Reactome R-BTA-167682; Reactome R-SSC-167682; Reactome R-DRE-167682. Derived from a Reactome EntityWithAccessionedSequence. This is a protein
- p-5Y-EGFRvIII:p-Y349,Y350-SHC1 [plasma membrane]: symbol species_5637703; Reactome R-HSA-5637703; UniProt Q16543 CDC37; UniProt P07900 HSP90AA1; UniProt P00533 EGFR; UniProt P29353 SHC1. Derived from a Reactome Complex. Here is Reactomes nested structure for this complex: (4xQ16543, 4xP07900, 2xP00533, P29353). Reactome uses a nested structure for complexes, which cannot be fully represented in SBML Level 3 Version 1 core
- p-5Y-EGFRvIII mutant dimer [plasma membrane]: symbol species_1248654; Reactome R-HSA-1248654; UniProt Q16543 CDC37; UniProt P07900 HSP90AA1; UniProt P00533 EGFR. Derived from a Reactome Complex. Here is Reactomes nested structure for this complex: (4xQ16543, 4xP07900, 2xP00533). Reactome uses a nested structure for complexes, which cannot be fully represented in SBML Level 3 Version 1 core
- ATP [cytosol]: symbol species_113592; CHEBI:30616; Reactome R-ALL-113592. Derived from a Reactome SimpleEntity. This is a small compound
- p-5Y-EGFRvIII:p-Y349,Y350-SHC1:GRB2:SOS1 [plasma membrane]: symbol species_5637704; initial 0; Reactome R-HSA-5637704; UniProt Q07889 SOS1; UniProt Q16543 CDC37; UniProt P62993 GRB2; UniProt P07900 HSP90AA1; UniProt P00533 EGFR; UniProt P29353 SHC1. Derived from a Reactome Complex. Here is Reactomes nested structure for this complex: (Q07889, 4xQ16543, P62993, 4xP07900, 2xP00533, P29353). Reactome uses a nested structure for complexes, which cannot be fully represented in SBML Level 3 Version 1 core
- p-5Y-EGFRvIII:GRB2:GAB1 [plasma membrane]: symbol species_5637694; Reactome R-HSA-5637694; UniProt P62993 GRB2; UniProt Q16543 CDC37; UniProt P07900 HSP90AA1; UniProt Q13480 GAB1; UniProt P00533 EGFR. Derived from a Reactome Complex. Here is Reactomes nested structure for this complex: (P62993, 4xQ16543, 4xP07900, Q13480, 2xP00533). Reactome uses a nested structure for complexes, which cannot be fully represented in SBML Level 3 Version 1 core
- CBL [cytosol]: symbol species_112199; UniProt P22681 CBL; Reactome R-HSA-112199; Reactome R-MMU-112199; Reactome R-RNO-112199; Reactome R-CFA-112199; Reactome R-BTA-112199; Reactome R-SSC-112199; Reactome R-DRE-112199. Derived from a Reactome EntityWithAccessionedSequence. This is a protein
- Average of species_1248004: symbol avg_species_1248004; in plasma membrane; initial 0
- Average of species_1225828: symbol avg_species_1225828; in cytosol; initial 0
- Average of species_1221657: symbol avg_species_1221657; in cytosol; initial 0
- Average of species_109796: symbol avg_species_109796; in plasma membrane; initial 0
- Average of species_179856: symbol avg_species_179856; in plasma membrane; initial 0
- Average of species_29438: symbol avg_species_29438; in cytosol; initial 0
- Average of species_5637698: symbol avg_species_5637698; in plasma membrane; initial 0
- Average of species_1248010: symbol avg_species_1248010; in plasma membrane; initial 0
- Average of species_179849: symbol avg_species_179849; in cytosol; initial 0
- Average of species_1806218: symbol avg_species_1806218; in cytosol; initial 0
- Average of species_179863: symbol avg_species_179863; in extracellular region; initial 0
- Average of species_5637706: symbol avg_species_5637706; in plasma membrane; initial 0
- Average of species_1214162: symbol avg_species_1214162; in plasma membrane; initial 0
- Average of species_109797: symbol avg_species_109797; in cytosol; initial 0
- Average of species_5637701: symbol avg_species_5637701; in plasma membrane; initial 0
- Average of species_74680: symbol avg_species_74680; in cytosol; initial 0
- Average of species_167682: symbol avg_species_167682; in plasma membrane; initial 0
- Average of species_5637703: symbol avg_species_5637703; in plasma membrane; initial 0
- Average of species_1248654: symbol avg_species_1248654; in plasma membrane; initial 0
- Average of species_113592: symbol avg_species_113592; in cytosol; initial 0
- Average of species_5637694: symbol avg_species_5637694; in plasma membrane; initial 0
- Average of species_112199: symbol avg_species_112199; in cytosol; initial 0
- Average of species_5637704: symbol avg_species_5637704; in plasma membrane; initial 0
- Average of species_5637693: symbol avg_species_5637693; in plasma membrane; initial 0
- Average of species_29420: symbol avg_species_29420; in cytosol; initial 0
- Average of species_109783: symbol avg_species_109783; in plasma membrane; initial 0
- Average of species_29370: symbol avg_species_29370; in cytosol; initial 0
- Average of species_5637697: symbol avg_species_5637697; in plasma membrane; initial 0
- Average of species_179838: symbol avg_species_179838; in plasma membrane; initial 0
- Average of species_167679: symbol avg_species_167679; in plasma membrane; initial 0

Reactions
1. Binding of GRB2:SOS1 complex to phosphorylated EGFRvIII: GRB2-1:SOS1 [cytosol] + p-5Y-EGFRvIII mutant dimer [plasma membrane] => p-5Y-EGFRvIII:GRB2:SOS1 [plasma membrane]
   rate = k_forcat_reaction_5637770 * species_109797 * species_1248654
   Reactome R-HSA-5637770, DOID:162, PMID 17646646
   Direct binding of GRB2:SOS1 complex to phosphorylated homodimers of EGFRvIII cancer mutant has not been tested. GRB2 binds to phosphorylated tyrosine residues Y1068 and Y1086 (corresponding to Y1092 and Y1110, respectively, when counting from the first amino acid of the EGFR precursor, prior to cleavage of the 24-amino acid signal peptide at the N-terminus). Phosphorylation of Y1068 (i.e. Y1092) has been directly demonstrated in EGFRvIII mutant (Huang et al. 2007).
2. PLC-gamma 1 binds to p-EGFRvIII mutant: p-5Y-EGFRvIII mutant dimer [plasma membrane] + PLCG1 [plasma membrane] => p-5Y-EGFRvIII:PLCG1 [plasma membrane]
   rate = k_forcat_reaction_5637792 * species_1248654 * species_167682
   Reactome R-HSA-5637792, DOID:162, PMID 17372273
   Tyrosine residue Y992 (corresponding to Y1016 when counting from the first amino acid of the EGFR precursor, prior to cleavage of the 24-amino acid signal peptide at the N-terminus), a docking site for PLC-gamma 1 (PLCG1), is phosphorylated in EGFRvIII cancer mutant and expected to recruit PLC-gamma 1 in the same way as the wild-type EGFR receptor (Grandal et al. 2007).
3. EGFRvIII does not bind CBL: p-5Y-EGFRvIII mutant dimer [plasma membrane] + 2 CBL [cytosol] => (nothing)
   rate = k_forcat_reaction_5637794 * species_1248654 * species_112199^2
   Reactome R-HSA-5637794, DOID:162, PMID 16969069, PMID 17372273
   In EGFRvIII mutant, Y1069 (i.e. Y1045 in the mature protein) is not phosphorylated (Han et al. 2006, Grandal et al. 2007). Han et al. detected no CBL binding to EGFRvIII mutant (Han et al. 2006), while Grandal et al. detected very little binding, which they explained by indirect recruitment of CBL to EGFRvIII through GRB2 (Grandal et al. 2007).
4. Ligand-independent dimerization of EGFRvIII mutant: 2 EGFRvIII mutant:HSP90:CDC37 [plasma membrane] => EGFRvIII mutant dimer [plasma membrane]
   rate = k_forcat_reaction_1248002 * species_1248004^2
   Reactome R-HSA-1248002, DOID:162, PMID 11087732
   EGFRvIII mutant lacks the ligand binding domain and is therefore unable to bind EGFR ligands, but is able to dimerize spontaneously. Self-dimerization may be dependent on N-linked glycosylation.
5. SOS-mediated nucleotide exchange of RAS (mediated by GRB2:SOS1 in complex with p-EGFRvIII): p21 RAS:GDP [plasma membrane] + GTP [cytosol] => p21 RAS:GTP [plasma membrane] + GDP [cytosol]
   catalyst: p-5Y-EGFRvIII:GRB2:SOS1 [plasma membrane]
   rate = species_5637697^10 / (k_activator_modifierspeciesreference_5637806_catalyst_5637697^10 + species_5637697^10) * k_forcat_reaction_5637806 * species_109796 * species_29438
   Reactome R-HSA-5637806, GO:0005085, DOID:162, PMID 8530489
   Based on the wild-type EGFR signaling, it is assumed that the guanine nucleotide exchange factor SOS1 interacts with phosphorylated EGFRvIII mutant through the adaptor protein, GRB2. Upon formation of this complex, SOS1 activates RAS by promoting GDP release and GTP binding. Although this reaction has not been directly confirmed for EGFRvIII cancer mutant, RAS-MAPK signaling cascade is activated in cells expressing EGFRvIII (Montgomery et al.1995).